Differential Effects of Drug Interventions and Dietary Lifestyle in Developing Type 2 Diabetes and Complications: A Systems Biology Analysis in LDLr−/− Mice
Differential Effects of Drug Interventions and Dietary Lifestyle in Developing Type 2 Diabetes and Complications: A Systems Biology Analysis in LDLr−/− Mice. Marijana Radonjic, et al. PLoS One. 2013;8(2):e56122. PMC3574110, F4

Genes differentially expressed in dietary lifestyle intervention (DLI), compared to HFD were subjected to network analysis (Ingenuity Pathway Analysis). The network of genes associated with processes “Cellular Growth and Proliferation”, “Connective Tissue Development and Function” and “Hepatic System Development and Function” (network score 32) is represented in the figure. Genes or gene products are represented as nodes, and the biological relationships between two nodes are represented as edges (lines). The nodes of the network are colored according to log2 gene expression changes in the DLI vs. HFD comparison (red: upregulation, green: downregulation). The bar graph associated with each node represents log2 expression changes in chow (1st bar) and DLI groups (2nd bar) vs. HFD group, highlighting that all represented genes change in equivalent direction in chow and DLI conditions. The function “Overlay: Canonical Pathway” was used to highlight network genes associated with “atherosclerosis signaling” (11 genes, top enriched pathway) and “hepatic fibrosis/hepatic stellate cell activation” (9 genes, 3rd enriched pathway). All genes associated with these pathways, as well as majority of genes in the network are downregulated in DLI group, indicating withdrawal of pathogenic signals upon dietary lifestyle intervention.

Text mining of the figure suggests these Homo sapiens genes: GPC1, ADAMTS2, CTH, THBS2, ATF3, BDH1, BHLHE40, AIP, BMP2, PLIN2, CP
